Kmt2a (MGI:MGI:96995)
Organism: Mus musculus
Type: Gene Ontology causal activity model

Annotated activities:
- Kmt2a has DNA binding [direct assay: PMID 24824656]
- Kmt2a has chromatin binding; input Cdkn1b [direct assay: PMID 15640349]
- Kmt2a has chromatin binding; input Cdkn2c [direct assay: PMID 15640349]
- Kmt2a has histone H3K4 methyltransferase activity [mutant phenotype: PMID 16618927, PMID 25834037]
- Kmt2a acts causally upstream of or within spleen development [genetic interaction: PMID 22674806]
- Kmt2a acts causally upstream of or within positive regulation of transcription by RNA polymerase II (input Cdkn1b) [genetic interaction: PMID 15640349]
- Kmt2a acts causally upstream of or within negative regulation of cell population proliferation [mutant phenotype: PMID 15640349]
- Kmt2a acts causally upstream of or within homeostasis of number of cells within a tissue [genetic interaction: PMID 22674806]
- Kmt2a acts causally upstream of or within peptidyl-lysine monomethylation [mutant phenotype: PMID 25834037]
- Kmt2a acts causally upstream of or within regulation of gene expression [mutant phenotype: PMID 25834037]
- Kmt2a acts causally upstream of or within post-embryonic development [genetic interaction: PMID 22674806]
- Kmt2a acts causally upstream of or within visual learning [mutant phenotype: PMID 25834037]
- Kmt2a acts causally upstream of or within positive regulation of transcription by RNA polymerase II (input Cdkn2c) [genetic interaction: PMID 15640349]
- Kmt2a acts causally upstream of or within embryonic hemopoiesis [mutant phenotype: PMID 9639506]
- Kmt2a acts causally upstream of or within exploration behavior [mutant phenotype: PMID 25834037]
- Kmt2a acts causally upstream of or within regulation of short-term neuronal synaptic plasticity [mutant phenotype: PMID 25834037]
- Kmt2a acts causally upstream of or within cognition [mutant phenotype: PMID 25834037]
- Kmt2a acts causally upstream of or within response to light stimulus [mutant phenotype: PMID 25834037]
- Kmt2a acts causally upstream of or within anterior/posterior pattern specification (occurs in axial skeleton) [genetic interaction: PMID 15741318]
- Kmt2a acts causally upstream of or within epigenetic regulation of gene expression (input Hoxd4) [mutant phenotype: PMID 16618927]
- Kmt2a acts causally upstream of or within anterior/posterior pattern specification (occurs in embryo) [mutant phenotype: PMID 16618927]
- Kmt2a has protein binding; input Men1; occurs in fibroblast [physical interaction: PMID 16618927]
Other statements:
- Kmt2a (located in nucleus (part of fibroblast)) [direct assay: PMID 16618927]
- Kmt2a (located in nucleus) [sequence orthology: GO_REF:0000008]